an aromatic L-alpha-amino acid(in) + 3,3',5-triiodo-L-thyronine(out) = an aromatic L-alpha-amino acid(out) + 3,3',5-triiodo-L-thyronine(in)
Rhea reaction RHEA:71423

Left side:
- an aromatic L-alpha-amino acid [aromatic L-α-amino acid zwitterion] (inside): CHEBI:84824; formula C2H4NO2R, charge 0; SMILES *[C@H]([NH3+])C(=O)[O-]
- 3,3',5-triiodo-L-thyronine [3,3',5-triiodo-L-thyronine zwitterion] (outside): CHEBI:533015; formula C15H12I3NO4, charge 0; SMILES [NH3+][C@@H](Cc1cc(I)c(Oc2ccc(O)c(I)c2)c(I)c1)C(=O)[O-]
Right side:
- an aromatic L-alpha-amino acid [aromatic L-α-amino acid zwitterion] (outside): CHEBI:84824; formula C2H4NO2R, charge 0; SMILES *[C@H]([NH3+])C(=O)[O-]
- 3,3',5-triiodo-L-thyronine [3,3',5-triiodo-L-thyronine zwitterion] (inside): CHEBI:533015; formula C15H12I3NO4, charge 0; SMILES [NH3+][C@@H](Cc1cc(I)c(Oc2ccc(O)c(I)c2)c(I)c1)C(=O)[O-]
Reaction SMILES (left to right): *[C@H]([NH3+])C(=O)[O-].[NH3+][C@@H](CC1=CC(I)=C(OC2=CC(I)=C(O)C=C2)C(I)=C1)C(=O)[O-]>>*[C@H]([NH3+])C(=O)[O-].[NH3+][C@@H](CC1=CC(I)=C(OC2=CC(I)=C(O)C=C2)C(I)=C1)C(=O)[O-]
Status: approved, transport across a membrane, chemically balanced.
General form of 3 reaction(s):
- 3,3',5-triiodo-L-thyronine(out) + L-tryptophan(in) = 3,3',5-triiodo-L-thyronine(in) + L-tryptophan(out) (RHEA:71411)
- 3,3',5-triiodo-L-thyronine(out) + L-phenylalanine(in) = 3,3',5-triiodo-L-thyronine(in) + L-phenylalanine(out) (RHEA:71415)
- 3,3',5-triiodo-L-thyronine(out) + L-tyrosine(in) = 3,3',5-triiodo-L-thyronine(in) + L-tyrosine(out) (RHEA:71419)

Enzymes curated in Swiss-Prot (4 proteins, 4 organisms):
- Homo sapiens (Human): SLC7A5, Large neutral amino acids transporter small subunit 1 (Q01650; experimental; PMID:11564694)
- Mus musculus (Mouse): Slc7a5, Large neutral amino acids transporter small subunit 1 (Q9Z127; by similarity)
- Oryctolagus cuniculus (Rabbit): SLC7A5, Large neutral amino acids transporter small subunit 1 (Q7YQK4; by similarity)
- Rattus norvegicus (Rat): Slc7a5, Large neutral amino acids transporter small subunit 1 (Q63016; by similarity)

Literature: PMID:11564694, PMID:1731770
